Ortholog: Cytomegalovirus protein UL141
KEGG ortholog K21049
Symbol: UL141

Pathways:
- Viral protein interaction with cytokine and cytokine receptor (map04061)

Functional classification:
- KEGG Orthology (KO) > Brite Hierarchies > Viral protein families > Viral proteins
- Viral proteins > dsDNA viruses > Human cytomegalovirus (Human herpesvirus 5)
- Viral network perturbations [br03223.html] > Cytokine-cytokine receptor interaction

References:
- Smith W et al. Human cytomegalovirus glycoprotein UL141 targets the TRAIL death receptors to thwart host innate antiviral defenses. Cell Host Microbe 13:324-35 (2013) doi:10.1016/j.chom.2013.02.003
- Prod'homme V et al. Human cytomegalovirus UL141 promotes efficient downregulation of the natural killer cell activating ligand CD112. J Gen Virol 91:2034-9 (2010) doi:10.1099/vir.0.021931-0
